Relations of Homo sapiens NR4A2 in Comparative Toxicogenomics Database, through Pathway Commons
Pathway Commons computed the links between genes from records about chemicals. Many just mean that two genes share a chemical or a treatment in the cited papers.

NR4A2 controls expression of CYP19A1 [PMID 19822197].
NR4A2 has its expression controlled by FGF8 [PMID 17085092]; GPER1 [PMID 19153601]; HOXB13 [PMID 31878059]; NOG [PMID 27188386]; PPARA [PMID 19710929]; PTGER1 [PMID 22188298]; SHH [PMID 17085092]; TP53 [PMID 27634759].
NR4A2 is affected by (-)-demecolcine [PMID 23649840]; (-)-epigallocatechin 3-gallate [PMID 22079256]; 17beta-estradiol [PMID 19153601, 21185374, 32145629]; 2,3,7,8-tetrachlorodibenzodioxine [PMID 29704546, 34747641]; 2-palmitoylglycerol [PMID 37199045]; 4,4'-sulfonyldiphenol [PMID 33885253]; 8-Br-cAMP [PMID 22079614]; Arsenic [PMID 16835338, 19654921]; Arsenic Trioxide [PMID 26705709]; CGP 52608 [PMID 28238834]; CH-223191 [PMID 29704546]; DDE [PMID 27589886]; Enterolactone [PMID 19167446]; Lactic Acid [PMID 30851411]; Lithium [PMID 21092101]; N-[2-(4-bromocinnamylamino)ethyl]isoquinoline-5-sulfonamide [PMID 22188298]; Phosphorus [PMID 17715259]; S-(1,2-dichlorovinyl)-L-cysteine [PMID 35811015]; Zinc deficiency [PMID 16979875, 18593933]; acetaldehyde [PMID 23416264]; acrylamide [PMID 22197712, 32763439]; afimoxifene [PMID 19153601]; aflatoxin B1 [PMID 20106945]; all-trans-retinoic acid [PMID 17085092, 33167477, 34742744]; amiodarone [PMID 19774075].
NR4A2 is affected by amodiaquine; antimycin A [PMID 33512557]; arachidonic acid [PMID 16704987]; aristolochic acid A [PMID 33212167]; benzene [PMID 19162166]; benzo[a]pyrene diol epoxide I [PMID 20018196, 20382639]; bisphenol A [PMID 28505145, 31601247, 33221593, 37715983]; boron molecular entity [PMID 30684454]; butanal [PMID 26079696]; cadmium atom [PMID 21694771]; cadmium dichloride [PMID 26472689]; capecitabine [PMID 36183961]; chloroquine; cobalt dichloride [PMID 19376846]; cocaine [PMID 15094491]; colforsin daropate hydrochloride [PMID 19732956, 26023867]; copper(II) sulfate [PMID 19549813]; coumestrol [PMID 19167446]; crocidolite asbestos [PMID 18687144, 24160326, 25757056]; curcumin [PMID 17999991]; cyclosporin A [PMID 33631201]; deguelin [PMID 33512557]; dexamethasone [PMID 34742744]; dieldrin [PMID 31068361]; disodium selenite [PMID 18175754].
NR4A2 is affected by dorsomorphin [PMID 27188386]; doxorubicin [PMID 29803840]; formaldehyde [PMID 17938736, 20655997]; geraniol [PMID 27683099]; glafenine; hydroquinone [PMID 31256213]; indometacin [PMID 24737281]; iron dichloride [PMID 35984750]; lipopolysaccharide [PMID 35811015]; lucanthone [PMID 21148553]; medroxyprogesterone acetate [PMID 20843944]; methotrexate [PMID 19732956]; methylisothiazolinone [PMID 31629900]; methylmercury chloride [PMID 28001369, 31878059]; mono(2-ethylhexyl) phthalate [PMID 19822197]; naphthoquinone [PMID 23811387]; nickel atom [PMID 23195993]; nickel sulfate [PMID 16780908]; ozone [PMID 35430440]; paricalcitol [PMID 17715259]; permethrin; phorbol 13-acetate 12-myristate [PMID 16979875]; picoxystrobin [PMID 33512557]; pirimiphos-methyl [PMID 20143881]; pirinixic acid [PMID 19710929].
NR4A2 is affected by polychlorobiphenyl [PMID 21334430]; potassium chromate [PMID 22079256]; proanthocyanidin [PMID 26802905]; propanal [PMID 26079696]; prostaglandin E2 [PMID 22188298]; rigosertib [PMID 22351695]; rotenone [PMID 29428530]; silicon dioxide [PMID 23806026, 25895662]; sodium arsenite [PMID 18812580, 29301061]; sodium dodecyl sulfate [PMID 25377654]; temozolomide [PMID 31758290]; thalidomide [PMID 20525221]; thapsigargin [PMID 21694771, 29453283]; thifluzamide [PMID 33512557]; thimerosal [PMID 16870260]; torcetrapib [PMID 19164467, 23228038, 25617244]; triacsin C [PMID 16704987]; trichostatin A [PMID 24935251]; urethane [PMID 28818685]; valproic acid [PMID 23179753, 24383497, 26272509, 27188386, 28743636].
NR4A2 is in a complex with RORA.